Curated chemical-gene interactions, Comparative Toxicogenomics Database
Organism: Homo sapiens

Effects on cell and tissue processes:
- the compound inhibits the reaction [N-Formylmethionine Leucyl-Phenylalanine results in increased leukocyte degranulation], in Granulocytes (PMID 24799603)

Compound: JNJ28610244 (MeSH C000591334)
